# ADRB2
Organism: Homo sapiens
Protein name: Beta-2 adrenergic receptor

Ligands in cell-cell communication lists:
IL1B (Interleukin-1 beta): listed by CellPhoneDB (via LIANA), CellTalkDB, EMBRACE (via LIANA), LIANA consensus, LRdb, NicheNet v1, NicheNet v2, OmniPath ligrecextra, Qiao 2014, Ramilowski 2015, iTALK; literature supported; predicted; cytokine; PMID 11238007
ADM2 (Protein ADM2): listed by CellTalkDB, LIANA consensus, LRdb, NicheNet v1, NicheNet v2, OmniPath ligrecextra; predicted; PMID 32196115
CGA (Glycoprotein hormones alpha chain): listed by CellTalkDB, LIANA consensus, LRdb, NicheNet v1, NicheNet v2, OmniPath ligrecextra; predicted; PMID 32196115
FSHB (Follitropin subunit beta): listed by CellTalkDB, LIANA consensus, LRdb, NicheNet v1, NicheNet v2, OmniPath ligrecextra; predicted; PMID 32196115
GHRH (Somatoliberin): listed by CellTalkDB, LIANA consensus, LRdb, NicheNet v1, NicheNet v2, OmniPath ligrecextra; predicted; PMID 32196115
INSL3 (Insulin-like 3): listed by CellTalkDB, LIANA consensus, LRdb, NicheNet v1, NicheNet v2, OmniPath ligrecextra; predicted; PMID 32196115
LHB (Lutropin subunit beta): listed by CellTalkDB, LIANA consensus, LRdb, NicheNet v1, NicheNet v2, OmniPath ligrecextra; predicted; PMID 32196115
PTH (Parathyroid hormone): listed by CellTalkDB, LIANA consensus, LRdb, NicheNet v1, NicheNet v2, OmniPath ligrecextra; predicted; PMID 32196115
PTHLH (Parathyroid hormone-related protein): listed by CellTalkDB, LIANA consensus, LRdb, NicheNet v1, NicheNet v2, OmniPath ligrecextra; predicted; PMID 32196115
SCT (Secretin): listed by CellTalkDB, LIANA consensus, LRdb, NicheNet v1, NicheNet v2, OmniPath ligrecextra; predicted; PMID 32196115
TSHB (Thyrotropin subunit beta): listed by CellTalkDB, LIANA consensus, LRdb, NicheNet v1, NicheNet v2, OmniPath ligrecextra; predicted; PMID 32196115
ADCYAP1 (Pituitary adenylate cyclase-activating polypeptide): listed by CellTalkDB, LIANA consensus, LRdb, NicheNet v1, OmniPath ligrecextra; predicted; PMID 32196115
ADM (Pro-adrenomedullin): listed by CellTalkDB, LIANA consensus, LRdb, NicheNet v1, OmniPath ligrecextra; predicted; PMID 32196115
APOB (Apolipoprotein B-100): listed by CellTalkDB, LIANA consensus, LRdb, NicheNet v2, OmniPath ligrecextra; PMID 32196115
AVP (Vasopressin-neurophysin 2-copeptin): listed by CellTalkDB, LIANA consensus, LRdb, NicheNet v1, OmniPath ligrecextra; predicted; PMID 32196115
CALCA (Calcitonin gene-related peptide 1): listed by CellTalkDB, LIANA consensus, LRdb, NicheNet v1, OmniPath ligrecextra; predicted; PMID 32196115
CALCB (Calcitonin gene-related peptide 2): listed by CellTalkDB, LIANA consensus, LRdb, NicheNet v1, OmniPath ligrecextra; predicted; PMID 32196115
CRH (Corticotropin-releasing hormone): listed by CellTalkDB, LIANA consensus, LRdb, NicheNet v1, OmniPath ligrecextra; predicted; PMID 32196115
EGF (Pro-epidermal growth factor): listed by CellTalkDB, LIANA consensus, LRdb, NicheNet v1, OmniPath ligrecextra; predicted; PMID 32196115
GCG (Pro-glucagon): listed by CellTalkDB, LIANA consensus, LRdb, NicheNet v1, OmniPath ligrecextra; predicted; PMID 32196115
GIP (Gastric inhibitory polypeptide): listed by CellTalkDB, LIANA consensus, LRdb, NicheNet v1, OmniPath ligrecextra; predicted; PMID 32196115
IAPP (Islet amyloid polypeptide): listed by CellTalkDB, LIANA consensus, LRdb, NicheNet v1, OmniPath ligrecextra; predicted; PMID 32196115
NPS (Neuropeptide S): listed by CellTalkDB, LIANA consensus, LRdb, NicheNet v2, OmniPath ligrecextra; PMID 32196115
POMC (Pro-opiomelanocortin): listed by CellTalkDB, LIANA consensus, LRdb, NicheNet v1, OmniPath ligrecextra; predicted; PMID 32196115
PTH2 (Tuberoinfundibular peptide of 39 residues): listed by CellTalkDB, LIANA consensus, LRdb, NicheNet v2, OmniPath ligrecextra; PMID 32196115
RLN2 (Prorelaxin H2): listed by CellTalkDB, LIANA consensus, LRdb, NicheNet v1, OmniPath ligrecextra; predicted; PMID 32196115
RLN3 (Relaxin-3): listed by CellTalkDB, LIANA consensus, LRdb, NicheNet v1, OmniPath ligrecextra; predicted; PMID 32196115
VIP (VIP peptides): listed by CellTalkDB, LIANA consensus, LRdb, NicheNet v1, OmniPath ligrecextra; predicted; PMID 32196115
WNT5A (Protein Wnt-5a): listed by CellTalkDB, LIANA consensus, LRdb, NicheNet v1, OmniPath ligrecextra; predicted; PMID 32196115
ACTR2 (Actin-related protein 2): listed by CellTalkDB, LIANA consensus, LRdb, OmniPath ligrecextra; PMID 32196115
ARPC5 (Actin-related protein 2/3 complex subunit 5): listed by CellTalkDB, LIANA consensus, LRdb, OmniPath ligrecextra; PMID 32196115
HSPA8 (Heat shock cognate 71 kDa protein): listed by CellTalkDB, LIANA consensus, LRdb, OmniPath ligrecextra; PMID 32196115, 23798571
TF (Serotransferrin): listed by CellTalkDB, LIANA consensus, LRdb, OmniPath ligrecextra; PMID 32196115
GNAS (Protein ALEX): listed by LIANA consensus, NicheNet v2, connectomeDB2020; secreted ligand; PMID 19144685
NPY (Pro-neuropeptide Y): listed by CellCall (via LIANA), Cellinker (via LIANA), LIANA consensus
VEGFB (Vascular endothelial growth factor B): listed by CellPhoneDB (via LIANA), LIANA consensus, NicheNet v1; predicted
DBH (Dopamine beta-hydroxylase): listed by HPMR (via LIANA), NicheNet v2
DBH+SLC18A1: listed by CellChatDB v2, OmniPath ligrecextra; Noradrenaline signalling; non-protein signaling; PMID 29733063
DBH+SLC18A2: listed by CellChatDB v2, OmniPath ligrecextra; Noradrenaline signalling; non-protein signaling; PMID 29733063
DBH+SLC6A2: listed by CellChatDB v2, OmniPath ligrecextra; Noradrenaline signalling; non-protein signaling; PMID 29733063
Epinephrine: listed by MEBOCOST, MetaLinksDB; metabolite receptor; metabolite activation
Norepinephrine: listed by MEBOCOST, MetaLinksDB; metabolite receptor; metabolite activation; metabolite binding; score 997
PNMT (Phenylethanolamine N-methyltransferase): listed by OmniPath ligrecextra, Pavlicev 2017
PNMT+SLC18A1: listed by CellChatDB v2, OmniPath ligrecextra; Adrenaline signalling; non-protein signaling; PMID 29733063
PNMT+SLC18A2: listed by CellChatDB v2, OmniPath ligrecextra; Adrenaline signalling; non-protein signaling; PMID 29733063
RPS27A (Ubiquitin-ribosomal protein eS31 fusion protein): listed by LRdb, OmniPath ligrecextra
UBA52 (Ubiquitin-ribosomal protein eL40 fusion protein): listed by LRdb, OmniPath ligrecextra
UBB (Polyubiquitin-B): listed by LRdb, OmniPath ligrecextra
UBC (Polyubiquitin-C): listed by LRdb, OmniPath ligrecextra
(-)-Morphine: listed by MetaLinksDB; metabolite binding; score 433
2-Arachidonyl Glycerol ether: listed by MetaLinksDB; metabolite binding; score 205
ARRB2 (Beta-arrestin-2): listed by Cellinker (via LIANA)
Acetaldehyde: listed by MetaLinksDB; metabolite binding; score 322
Adenosine: listed by MetaLinksDB; metabolite binding; score 978; metabolite inhibition
Adrenaline (made or released through PNMT+SLC18A1): listed by CellPhoneDB v5; Signaling by Adrenaline; ligand-receptor
Adrenaline (made or released through PNMT+SLC18A2): listed by CellPhoneDB v5; Signaling by Adrenaline; ligand-receptor
Alfentanil: listed by MetaLinksDB; metabolite binding; score 273
Amitriptyline: listed by MetaLinksDB; metabolite binding; score 286
Amoxapine: listed by MetaLinksDB; metabolite binding; score 214
Amphetamine: listed by MetaLinksDB; metabolite binding; score 275
Anandamide: listed by MetaLinksDB; metabolite binding; score 321
CEACAM1 (Cell adhesion molecule CEACAM1): listed by NicheNet v1; predicted
Carvedilol: listed by MetaLinksDB; metabolite binding; score 998; metabolite inhibition
Chlorpromazine: listed by MetaLinksDB; metabolite binding; score 267
Ciprofloxacin: listed by MetaLinksDB; metabolite binding; score 282
Clenbuterol: listed by MetaLinksDB; metabolite binding; score 998; metabolite inhibition; metabolite activation
Cyclic AMP: listed by MetaLinksDB; metabolite inhibition; score 989; metabolite activation
Cyclohexylamine: listed by MetaLinksDB; metabolite binding; score 368
D-Mannose: listed by MetaLinksDB; metabolite binding; score 322
DSG2 (Desmoglein-2): listed by NicheNet v1; predicted
Desipramine: listed by MetaLinksDB; metabolite binding; score 944; metabolite inhibition; metabolite activation
Dexamethasone: listed by MetaLinksDB; metabolite activation; score 700
Dobutamine: listed by MetaLinksDB; metabolite binding; score 878; score 877; metabolite activation
Dopamine: listed by MetaLinksDB; metabolite binding; score 977
EGFR (Epidermal growth factor receptor): listed by Cellinker (via LIANA)
Epi (made or released through TH+DDC+DBH+PNMT+SLC18A1+SLC18A2): listed by NeuronChatDB; Neurotransmitter
Epinephrine (made or released through PNMT): listed by CellPhoneDB v5; Signaling by Epinephrine; ligand-receptor
GRK5 (G protein-coupled receptor kinase 5): listed by Cellinker (via LIANA)
Glycine: listed by MetaLinksDB; metabolite binding; score 369
Guanosine diphosphate: listed by MetaLinksDB; metabolite binding; score 900
Histamine: listed by MetaLinksDB; metabolite binding; score 974; metabolite activation
INSR (Insulin receptor): listed by Cellinker (via LIANA)
KDR (Vascular endothelial growth factor receptor 2): listed by Cellinker (via LIANA)
NE (made or released through TH+DDC+DBH+SLC18A1+SLC18A2): listed by NeuronChatDB; Neurotransmitter
Noradrenaline (made or released through DBH+SLC18A1): listed by CellPhoneDB v5; Signaling by Noradrenaline; ligand-receptor
Noradrenaline (made or released through DBH+SLC18A2): listed by CellPhoneDB v5; Signaling by Noradrenaline; ligand-receptor
Noradrenaline (made or released through DBH+SLC6A2): listed by CellPhoneDB v5; Signaling by Noradrenaline; ligand-receptor
Nortriptyline: listed by MetaLinksDB; metabolite binding; score 286
Oxymetazoline: listed by MetaLinksDB; metabolite binding; score 270
PA(16:0/16:0): listed by MetaLinksDB; metabolite binding; score 322
PE(16:0/16:0): listed by MetaLinksDB; metabolite binding; score 322
Palmitic acid: listed by MetaLinksDB; metabolite binding; score 467; metabolite activation
Penbutolol: listed by MetaLinksDB; metabolite binding; score 865; metabolite inhibition; metabolite activation
Polyoxyethylene 40 monostearate: listed by MetaLinksDB; metabolite binding; score 287
Prazosin: listed by MetaLinksDB; metabolite binding; score 815
Prostaglandin E1: listed by MetaLinksDB; metabolite binding; score 838
Prostaglandin E2: listed by MetaLinksDB; metabolite binding; score 939
RLN1 (Prorelaxin H1): listed by NicheNet v1; predicted
Retinal: listed by MetaLinksDB; metabolite binding; score 422
Serotonin: listed by MetaLinksDB; metabolite binding; score 928
Sulfate: listed by MetaLinksDB; metabolite binding; score 816
Tamsulosin: listed by MetaLinksDB; metabolite binding; score 325
Thioproperazine: listed by MetaLinksDB; metabolite binding; score 351
Thymidine: listed by MetaLinksDB; metabolite binding; score 205
Trazodone: listed by MetaLinksDB; metabolite binding; score 209
Trehalose: listed by MetaLinksDB; metabolite binding; score 322
Valsartan: listed by MetaLinksDB; metabolite binding; score 417; metabolite activation
Zinc: listed by MEBOCOST; metabolite receptor
beta-Ionone: listed by MetaLinksDB; metabolite binding; score 322